Chitin degradation in Vibrio furnissii

Class: Glycan degradation

Member: Chitodextrinase, gene endo I, UniProt P96156, EC 3.2.1.202
  Hydrolysis of chitodextrins, releasing N,N'-diacetylchitobiose and small amounts of N,N',N''-triacetylchitotriose. PMID:8969204
  Regulation: Inhibited by (GlcNAc)4, (GlcNAc)5, (GlcNAc)6, and PNP-(GlcNAc)3.
  Location: Periplasm
  Function: Hydrolyzes chitin oligosaccharides; (GlcNAc)4 to (GlcNAc)2 and (GlcNAc)5,6 to (GlcNAc)2 and (GlcNAc)3. Inactive towards chitin, glucosamine oligosaccharides, glycoproteins and glycopeptides containing (GlcNAc)2.
  Evidence for the pathway: curator inference (PMID:8969204)
Member: Beta-hexosaminidase, gene exoI, UniProt P96155, EC 3.2.1.52
  Hydrolysis of terminal non-reducing N-acetyl-D-hexosamine residues in N-acetyl-beta-D-hexosaminides. PMID:8969205
  Regulation: Inhibited by mercuric ions, PNP-beta-Glc, PNP-beta-Gal, PNP-alpha-GlcNAc, and PNP-beta-S-GlcNAc.
  Location: Periplasm
  Evidence for the pathway: experimental (PMID:8969205)
